Methylnitrosourea (part 2 of 2)
Rattus norvegicus, Comparative Toxicogenomics Database, MeSH D008770

- Methylnitrosourea promotes the reaction [sodium arsenite results in increased expression of HK2 protein] (PMID 38977090)
- HRAS protein results in decreased susceptibility to Methylnitrosourea (PMID 11973638)
- 2-Acetylaminofluorene inhibits the reaction [[Diethylnitrosamine co-treated with Methylnitrosourea co-treated with Butylhydroxybutylnitrosamine co-treated with diisopropanolnitrosamine co-treated with 1,2-Dimethylhydrazine] results in decreased expression of IFNG protein] (PMID 14736494)
- [Diethylnitrosamine co-treated with Methylnitrosourea co-treated with Butylhydroxybutylnitrosamine co-treated with diisopropanolnitrosamine co-treated with 1,2-Dimethylhydrazine] results in decreased expression of IFNG protein (PMID 14736494)
- [Estradiol co-treated with Progesterone co-treated with Methylnitrosourea] results in increased expression of IGF1R mRNA (PMID 22465879)
- [Estradiol co-treated with Progesterone co-treated with Methylnitrosourea] results in increased expression of IGF1R protein (PMID 22465879)
- Hexachlorobenzene inhibits the reaction [Methylnitrosourea results in increased expression of IGF1R protein] (PMID 16237195)
- [Diethylnitrosamine co-treated with Methylnitrosourea co-treated with Butylhydroxybutylnitrosamine co-treated with diisopropanolnitrosamine co-treated with 1,2-Dimethylhydrazine] results in decreased expression of IL2 protein (PMID 14736494)
- Hexachlorobenzene inhibits the reaction [Methylnitrosourea results in increased phosphorylation of IRS1 protein] (PMID 16237195)
- Niacinamide inhibits the reaction [Methylnitrosourea results in increased expression of JUN protein] (PMID 16168987)
- Niacinamide inhibits the reaction [Methylnitrosourea results in increased phosphorylation of JUN protein] (PMID 16168987)
- [tetramethylpyrazine affects the expression of JUN mRNA] which results in decreased susceptibility to Methylnitrosourea (PMID 16268501)
- KRAS protein results in decreased susceptibility to Methylnitrosourea (PMID 11973638)
- Methylnitrosourea results in increased phosphorylation of and results in increased activity of MAP2K1 protein (PMID 12693035)
- 2-(2-amino-3-methoxyphenyl)-4H-1-benzopyran-4-one inhibits the reaction [Methylnitrosourea results in increased activity of MAPK1 protein] (PMID 12693035)
- [Estradiol co-treated with Progesterone co-treated with Methylnitrosourea] results in increased phosphorylation of MAPK1 protein (PMID 22465879)
- MAPK1 protein modified form results in increased susceptibility to Methylnitrosourea (PMID 15528971)
- MAPK1 protein results in increased susceptibility to Methylnitrosourea (PMID 15528971)
- [Methylnitrosourea co-treated with Testosterone] results in increased phosphorylation of MAPK1 protein (PMID 25164625)
- Methylnitrosourea results in increased phosphorylation of and results in increased activity of MAPK1 protein (PMID 12693035)
- Quercetin inhibits the reaction [[Methylnitrosourea co-treated with Testosterone] results in increased phosphorylation of MAPK1 protein] (PMID 25164625)
- Methylnitrosourea results in increased phosphorylation of and results in increased activity of MAPK14 protein (PMID 12693035)
- 2-(2-amino-3-methoxyphenyl)-4H-1-benzopyran-4-one inhibits the reaction [Methylnitrosourea results in increased activity of MAPK3 protein] (PMID 12693035)
- [Estradiol co-treated with Progesterone co-treated with Methylnitrosourea] results in increased phosphorylation of MAPK3 protein (PMID 22465879)
- MAPK3 protein modified form results in increased susceptibility to Methylnitrosourea (PMID 15528971)
- MAPK3 protein results in increased susceptibility to Methylnitrosourea (PMID 15528971)
- [Methylnitrosourea co-treated with Testosterone] results in increased phosphorylation of MAPK3 protein (PMID 25164625)
- Methylnitrosourea results in increased phosphorylation of and results in increased activity of MAPK3 protein (PMID 12693035)
- Quercetin inhibits the reaction [[Methylnitrosourea co-treated with Testosterone] results in increased phosphorylation of MAPK3 protein] (PMID 25164625)
- Butylated Hydroxyanisole inhibits the reaction [Methylnitrosourea results in increased activity of MAPK8 protein] (PMID 18593901)
- Methylnitrosourea results in increased phosphorylation of and results in increased activity of MAPK8 protein (PMID 12693035)
- Niacinamide inhibits the reaction [Methylnitrosourea results in increased phosphorylation of MAPK8 protein] (PMID 16168987)
- Methylnitrosourea promotes the reaction [sodium arsenite results in increased expression of MKI67 protein] (PMID 38977090)
- sodium arsenite promotes the reaction [Methylnitrosourea results in increased expression of MKI67 protein] (PMID 38977090)
- [Estradiol co-treated with Progesterone co-treated with Methylnitrosourea] results in increased phosphorylation of MTOR protein (PMID 22465879)
- [Methylnitrosourea co-treated with Testosterone] results in increased expression of MTOR protein (PMID 25164625)
- Methylnitrosourea promotes the reaction [sodium arsenite results in increased phosphorylation of MTOR protein] (PMID 38977090)
- Quercetin inhibits the reaction [[Methylnitrosourea co-treated with Testosterone] results in increased expression of MTOR protein] (PMID 25164625)
- sodium arsenite promotes the reaction [Methylnitrosourea results in increased phosphorylation of MTOR protein] (PMID 38977090)
- [bisphenol A co-treated with Diethylnitrosamine co-treated with Methylnitrosourea co-treated with diisopropanolnitrosamine] results in increased expression of MYC mRNA (PMID 34186418)
- [bisphenol A co-treated with Diethylnitrosamine co-treated with Methylnitrosourea co-treated with diisopropanolnitrosamine] results in increased expression of MYC protein (PMID 34186418)
- [Diethylhexyl Phthalate co-treated with bisphenol A co-treated with Diethylnitrosamine co-treated with Methylnitrosourea co-treated with diisopropanolnitrosamine] results in increased expression of MYC mRNA (PMID 34186418)
- [Diethylhexyl Phthalate co-treated with bisphenol A co-treated with Diethylnitrosamine co-treated with Methylnitrosourea co-treated with diisopropanolnitrosamine] results in increased expression of MYC protein (PMID 34186418)
- [Diethylhexyl Phthalate co-treated with Diethylnitrosamine co-treated with Methylnitrosourea co-treated with diisopropanolnitrosamine] results in increased expression of MYC mRNA (PMID 34186418)
- [Diethylhexyl Phthalate co-treated with Diethylnitrosamine co-treated with Methylnitrosourea co-treated with diisopropanolnitrosamine] results in increased expression of MYC protein (PMID 34186418)
- [Diethylnitrosamine co-treated with Methylnitrosourea co-treated with diisopropanolnitrosamine] results in increased expression of MYC protein (PMID 34186418)
- [Methylnitrosourea results in increased expression of NFKBIA protein] which affects the localization of RELA protein (PMID 16098260)
- tetramethylpyrazine inhibits the reaction [Methylnitrosourea results in increased expression of NFKBIA protein] (PMID 15960898)
- Niacinamide inhibits the reaction [Methylnitrosourea results in increased activity of PARP1 protein] (PMID 16168987)
- [6-hydroxy-5-((p- sulfophenyl)azo)-2-naphthalenesulfonic acid disodium salt co-treated with Methylnitrosourea] results in increased expression of PCNA protein (PMID 39197506)
- [Methylnitrosourea co-treated with Testosterone] results in increased expression of PCNA protein (PMID 25164625)
- Methylnitrosourea promotes the reaction [sodium arsenite results in increased expression of PCNA protein] (PMID 38977090)
- Quercetin inhibits the reaction [[Methylnitrosourea co-treated with Testosterone] results in increased expression of PCNA protein] (PMID 25164625)
- sodium arsenite promotes the reaction [Methylnitrosourea results in increased expression of PCNA protein] (PMID 38977090)
- [Methylnitrosourea co-treated with Testosterone] results in increased phosphorylation of PDPK1 protein (PMID 25164625)
- Quercetin inhibits the reaction [[Methylnitrosourea co-treated with Testosterone] results in increased phosphorylation of PDPK1 protein] (PMID 25164625)
- [6-hydroxy-5-((p- sulfophenyl)azo)-2-naphthalenesulfonic acid disodium salt co-treated with Methylnitrosourea] results in increased expression of PGR protein (PMID 39197506)
- Methylnitrosourea results in increased mutagenesis of and results in decreased activity of PIGA protein (PMID 19965957, 27931811)
- Methylnitrosourea promotes the reaction [sodium arsenite results in increased expression of PKM protein] (PMID 38977090)
- [6-hydroxy-5-((p- sulfophenyl)azo)-2-naphthalenesulfonic acid disodium salt co-treated with Methylnitrosourea] results in increased expression of PRL protein (PMID 39197506)
- Cholecalciferol inhibits the reaction [Methylnitrosourea results in increased expression of RARA mRNA] (PMID 21843606)
- 3-aminobenzamide inhibits the reaction [Methylnitrosourea results in decreased expression of RELA protein modified form] (PMID 17137578)
- tetramethylpyrazine promotes the reaction [Methylnitrosourea affects the localization of RELA protein] (PMID 15960898)
- [Estradiol co-treated with Progesterone co-treated with Methylnitrosourea] results in increased phosphorylation of RPS6KB1 protein (PMID 22465879)
- Methylnitrosourea promotes the reaction [sodium arsenite results in increased expression of and results in increased phosphorylation of RPS6KB1 protein] (PMID 38977090)
- Methylnitrosourea results in increased expression of and results in increased phosphorylation of RPS6KB1 protein (PMID 38977090)
- sodium arsenite promotes the reaction [Methylnitrosourea results in increased expression of and results in increased phosphorylation of RPS6KB1 protein] (PMID 38977090)
- [Dichlorvos co-treated with Methylnitrosourea] results in increased expression of SCARB2 protein (PMID 37469457)
- [Estradiol co-treated with Progesterone co-treated with Methylnitrosourea] results in increased expression of SHC1 mRNA (PMID 22465879)
- [Estradiol co-treated with Progesterone co-treated with Methylnitrosourea] results in increased expression of SHC1 protein (PMID 22465879)
- Methylnitrosourea promotes the reaction [Iodine results in increased expression of SLC26A4 mRNA] (PMID 15922087)
- Methylnitrosourea promotes the reaction [sodium arsenite results in increased expression of SLC2A1 protein] (PMID 38977090)
- [Methylnitrosourea co-treated with Testosterone] results in increased expression of SNAI1 mRNA (PMID 25164625)
- Quercetin inhibits the reaction [[Methylnitrosourea co-treated with Testosterone] results in increased expression of SNAI1 mRNA] (PMID 25164625)
- [Methylnitrosourea co-treated with Testosterone] results in increased expression of SNAI2 mRNA (PMID 25164625)
- Quercetin inhibits the reaction [[Methylnitrosourea co-treated with Testosterone] results in increased expression of SNAI2 mRNA] (PMID 25164625)
- [Estradiol co-treated with Progesterone co-treated with Methylnitrosourea] results in increased expression of SOS1 mRNA (PMID 22465879)
- Hexachlorobenzene promotes the reaction [Methylnitrosourea results in increased phosphorylation of SRC protein] (PMID 22245120)
- Methylnitrosourea promotes the reaction [Hexachlorobenzene results in increased phosphorylation of SRC protein] (PMID 22245120)
- Methylnitrosourea results in increased phosphorylation of and results in increased expression of SRC protein (PMID 22245120)
- Butylated Hydroxyanisole inhibits the reaction [Methylnitrosourea results in increased phosphorylation of TP53 protein] (PMID 18593901)
- [Estradiol co-treated with Methylnitrosourea co-treated with Progesterone] results in decreased expression of TP53 mRNA (PMID 20732338)
- [Methylnitrosourea co-treated with Progesterone] results in decreased expression of TP53 mRNA (PMID 20732338)
- [Methylnitrosourea co-treated with Testosterone] results in increased expression of TWIST1 mRNA (PMID 25164625)
- Quercetin inhibits the reaction [[Methylnitrosourea co-treated with Testosterone] results in increased expression of TWIST1 mRNA] (PMID 25164625)
- [Methylnitrosourea co-treated with Estradiol] results in increased expression of VEGFA mRNA (PMID 20732338)
- [Methylnitrosourea co-treated with Progesterone co-treated with Estradiol] results in increased expression of VEGFA mRNA (PMID 20732338)
- [Methylnitrosourea co-treated with Progesterone] results in increased expression of VEGFA mRNA (PMID 20732338)
- [Methylnitrosourea co-treated with Testosterone] results in increased expression of VIM mRNA (PMID 25164625)
- [Methylnitrosourea co-treated with Testosterone] results in increased expression of VIM protein (PMID 25164625)
- Quercetin inhibits the reaction [[Methylnitrosourea co-treated with Testosterone] results in increased expression of VIM mRNA] (PMID 25164625)
- Quercetin inhibits the reaction [[Methylnitrosourea co-treated with Testosterone] results in increased expression of VIM protein] (PMID 25164625)

Effects on cell and tissue processes:
- Methylnitrosourea results in increased apoptotic process, in Fetus, Brain (PMID 24594278)
- Methylnitrosourea results in increased apoptotic process, in Hippocampus, Dentate Gyrus (PMID 28688903)
- Methylnitrosourea results in increased cell death, in Photoreceptor Cells, Vertebrate (PMID 30336191)
- [Methylnitrosourea co-treated with Testosterone Propionate] promotes the reaction [[Flutamide co-treated with Testosterone Propionate] results in increased cell population proliferation], in Prostate, Cells (PMID 35598691)
- Methylnitrosourea results in decreased cell population proliferation, in Brain (PMID 24594278)
- Methylnitrosourea results in increased cell population proliferation, in Urinary Bladder, Epithelial Cells (PMID 38977090)
- [sodium arsenite co-treated with Methylnitrosourea] results in increased cell population proliferation, in Urinary Bladder, Epithelial Cells (PMID 38977090)
- Methylnitrosourea results in increased cellular response to DNA damage stimulus, in Spermatogonia (PMID 27059372)
- Methylnitrosourea affects drinking behavior (PMID 38977090)
- [Methylnitrosourea affects drinking behavior] which results in increased abundance of Drinking Water (PMID 38977090)
- [6-hydroxy-5-((p- sulfophenyl)azo)-2-naphthalenesulfonic acid disodium salt co-treated with Methylnitrosourea] affects estrogen metabolic process, in Serum (PMID 39197506)
- [[6-hydroxy-5-((p- sulfophenyl)azo)-2-naphthalenesulfonic acid disodium salt co-treated with Methylnitrosourea] affects estrogen metabolic process] which results in increased abundance of Estrogens, in Serum (PMID 39197506)
- 6-hydroxy-5-((p- sulfophenyl)azo)-2-naphthalenesulfonic acid disodium salt affects the reaction [[Methylnitrosourea affects glutathione metabolic process] which results in increased abundance of Glutathione], in Mammary Glands, Animal (PMID 39197506)
- Methylnitrosourea affects glutathione metabolic process, in Mammary Glands, Animal (PMID 39197506)
- [Methylnitrosourea affects glutathione metabolic process] which results in increased abundance of Glutathione, in Mammary Glands, Animal (PMID 39197506)
- Methylnitrosourea results in decreased GPI anchor biosynthetic process, in Reticulocytes (PMID 27931811)
- [6-hydroxy-5-((p- sulfophenyl)azo)-2-naphthalenesulfonic acid disodium salt co-treated with Methylnitrosourea] affects lipid oxidation, in Mammary Glands, Animal (PMID 39197506)
- [[6-hydroxy-5-((p- sulfophenyl)azo)-2-naphthalenesulfonic acid disodium salt co-treated with Methylnitrosourea] affects lipid oxidation] which results in decreased abundance of Malondialdehyde, in Mammary Glands, Animal (PMID 39197506)
- Methylnitrosourea affects lipid oxidation, in Mammary Glands, Animal (PMID 39197506)
- [Methylnitrosourea affects lipid oxidation] which results in increased abundance of Malondialdehyde, in Mammary Glands, Animal (PMID 39197506)
- [Methylnitrosourea co-treated with sodium arsenite] results in increased negative regulation of feeding behavior (PMID 38977090)
- [6-hydroxy-5-((p- sulfophenyl)azo)-2-naphthalenesulfonic acid disodium salt co-treated with Methylnitrosourea] affects nitric oxide metabolic process, in Mammary Glands, Animal (PMID 39197506)
- [[6-hydroxy-5-((p- sulfophenyl)azo)-2-naphthalenesulfonic acid disodium salt co-treated with Methylnitrosourea] affects nitric oxide metabolic process] which results in increased abundance of Nitric Oxide, in Mammary Glands, Animal (PMID 39197506)
- Methylnitrosourea affects nitric oxide metabolic process, in Mammary Glands, Animal (PMID 39197506)
- [Methylnitrosourea affects nitric oxide metabolic process] which results in decreased abundance of Nitric Oxide, in Mammary Glands, Animal (PMID 39197506)
- [6-hydroxy-5-((p- sulfophenyl)azo)-2-naphthalenesulfonic acid disodium salt co-treated with Methylnitrosourea] affects progesterone metabolic process, in Serum (PMID 39197506)
- [[6-hydroxy-5-((p- sulfophenyl)azo)-2-naphthalenesulfonic acid disodium salt co-treated with Methylnitrosourea] affects progesterone metabolic process] which results in increased abundance of Progesterone, in Serum (PMID 39197506)
- Methylnitrosourea results in increased response to chemical, in Mammary Glands, Animal (PMID 34428494)
- [Methylnitrosourea results in increased response to chemical] results in increased susceptibility to [Diethylhexyl Phthalate co-treated with diethyl phthalate co-treated with Dibutyl Phthalate co-treated with diisobutyl phthalate co-treated with butylbenzyl phthalate co-treated with diisononyl phthalate], in Mammary Glands, Animal (PMID 34428494)
- [6-hydroxy-5-((p- sulfophenyl)azo)-2-naphthalenesulfonic acid disodium salt co-treated with Methylnitrosourea] results in increased superoxide dismutase activity, in Mammary Glands, Animal (PMID 39197506)
